The role of skeletal muscle HSF1 in alleviation of age‐associated sarcopenia and mitochondrial function decline via SIRT3‐PGC1A axis
Skeletal Muscle HSF1 Alleviates Age‐Associated Sarcopenia and Mitochondrial Function Decline via SIRT3‐PGC1α Axis. Jun Zhang, et al. Adv Sci (Weinh). 2026 Feb;13(11). PMC12931205, F9

Schematic Illustration of the role of skeletal muscle HSF1 in alleviation of age‐associated sarcopenia and mitochondrial function decline via SIRT3‐PGC1α axis. Summary of the HSF1‐SIRT3‐PGC1α axis in muscle aging. HSF1 decline with age disrupts SIRT3‐mediated deacetylation of PGC1α isoforms, driving fiber atrophy and mitochondrial dysfunction in a fiber‐type‐specific manner. Therapeutic activation of this pathway improves muscle health and stimulates Irisin secretion, which possibly mediates muscle‐fat/liver cross‐talk

Candidate Homo sapiens genes, from OCR of the figure and alias matching: HSF1, MICE, SIRT3
Candidate Mus musculus genes, from OCR of the figure and alias matching: Hsf1, Sirt3, ac, Ad
